caged sphingosine 1-phosphate
Homo sapiens, Comparative Toxicogenomics Database, MeSH C116619

Caged sphingosine 1-phosphate results in decreased expression of protein:
- CCN2 (PMID 29772789)
